Schematic representation of the expression of genes of glycolysis, pentose phosphate pathway (PPP) and pentose catabolic pathway (PCP) in Aspergillus nidulans after 2 h of transfer to 1% (w/v) wheat bran
Blocking hexose entry into glycolysis activates alternative metabolic conversion of these sugars and upregulates pentose metabolism in Aspergillus nidulans. Claire Khosravi, et al. BMC Genomics. 2018;19:214. PMC5863803, F5

Schematic representation of the expression of genes of glycolysis, pentose phosphate pathway (PPP) and pentose catabolic pathway (PCP) in Aspergillus nidulans after 2 h of transfer to 1% (w/v) wheat bran. Gene expression values are presented under the genes and indicated by a color gradient. A decrease in expression is indicated by green squares and increased expression is indicated by a red square. Gene expressions are average values of two biological replicates. The units used is fragments per kilobase of exon per million reads mapped (FPKM). Genes involved in the glycolysis: glucokinase (glkA; AN8689), hexokinase (hxkA; AN7459), glucose-6-phosphate isomerase (swoM; AN6037), phosphofructokinase (pfkA; AN3223), fructose-biphosphate aldolase (fbaA; AN2875), dihydroxyacetone phosphate (DHAP), triose-phosphate isomerase (tpiA; AN6900), glyceraldeyde-3-phosphate dehydrogenase (gpdA; AN8041), phosphoglycerate kinase (pgkA; AN1246), phosphoglycerate mutase (pgmA; AN3059), enolase (acuN; AN5746) and pyruvate kinase (pkiA; AN5210). Genes involved in the PCP: L- arabinose reductase (larA; AN7193), L-arabitol dehydrogenase (ladA; AN0942), L-xylo-3-hexulose reductase (lxrA; AN10169), D-xylose reductase (xyrA; AN0423), xylitol dehydrogenase (xdhA; AN9064) and D-xylulose kinase (xkiA; AN8790). Genes involved in the PPP: glucose-6-phosphate-1-dehydrogenase (gsdA; AN2981), 6-phosphogluconolactonase (pgIA; AN0285), 6-phosphogluconate dehydrogenase (gndA; AN3954), D-ribulose-phosphate-3 epimerase (rpeA; AN7588), transketolase (tktA; AN0688), D-ribulokinase (rbtA; AN6985), transaldolase (pppA; AN0240), ribose 5-phosphate isomerase (rpiA; AN2440), ribose 5-phosphate isomerase (rpiB; AN5907) and ribokinase (rbkA; AN7995)

Candidate Homo sapiens genes, from OCR of the figure and alias matching: NR1H3, PAEP, RICTOR, RPIA
